Pathway: lipopolysaccharide biosynthesis
Organism: Salmonella typhimurium (strain LT2 / SGSC1412 / ATCC 700720)

Class: Bacterial outer membrane biogenesis

Member: Bifunctional polymyxin resistance protein ArnA, gene arnA (STM2299), UniProt O52325, EC 2.1.2.13, 1.1.1.305
  UDP-alpha-D-glucuronate + NAD(+) = UDP-beta-L-threo-pentopyranos-4-ulose + CO2 + NADH [RHEA:24702]
  UDP-4-amino-4-deoxy-beta-L-arabinose + (6R)-10-formyltetrahydrofolate = UDP-4-deoxy-4-formamido-beta-L-arabinose + (6S)-5,6,7,8-tetrahydrofolate + H(+) [RHEA:24706]
Member: UDP-4-amino-4-deoxy-L-arabinose--oxoglutarate aminotransferase, gene arnB (STM2297), UniProt Q8ZNF3, EC 2.6.1.87
  UDP-4-amino-4-deoxy-beta-L-arabinose + 2-oxoglutarate = UDP-beta-L-threo-pentopyranos-4-ulose + L-glutamate [RHEA:24710] PMID:12429098
  Cofactors: pyridoxal 5'-phosphate
  Regulation: Inhibited by L-cycloserine.
  Function: Catalyzes the conversion of UDP-4-keto-arabinose (UDP-Ara4O) to UDP-4-amino-4-deoxy-L-arabinose (UDP-L-Ara4N) (PubMed:12429098, PubMed:24460375). The modified arabinose is attached to lipid A and is required for resistance to polymyxin and cationic antimicrobial peptides (By similarity).
Member: Undecaprenyl-phosphate 4-deoxy-4-formamido-L-arabinose transferase, gene arnC (STM2298), UniProt O52324, EC 2.4.2.53
  UDP-4-deoxy-4-formamido-beta-L-arabinose + di-trans,octa-cis-undecaprenyl phosphate = 4-deoxy-4-formamido-alpha-L-arabinopyranosyl di-trans,octa-cis-undecaprenyl phosphate + UDP [RHEA:27722]
  Location: Cell inner membrane; Multi-pass membrane protein
Member: Probable 4-deoxy-4-formamido-L-arabinose-phosphoundecaprenol deformylase ArnD, gene arnD (STM2300), UniProt O52326, EC 3.5.1.n3
  4-deoxy-4-formamido-alpha-L-arabinopyranosyl di-trans,octa-cis-undecaprenyl phosphate + H2O = 4-amino-4-deoxy-alpha-L-arabinopyranosyl di-trans,octa-cis-undecaprenyl phosphate + formate [RHEA:27734]
  Evidence for the pathway: by sequence model
Member: Probable 4-amino-4-deoxy-L-arabinose-phosphoundecaprenol flippase subunit ArnE, gene arnE (STM2302), UniProt O52328
  Location: Cell inner membrane; Multi-pass membrane protein
  Function: Translocates 4-amino-4-deoxy-L-arabinose-phosphoundecaprenol (alpha-L-Ara4N-phosphoundecaprenol) from the cytoplasmic to the periplasmic side of the inner membrane.
  Evidence for the pathway: by sequence model
Member: Probable 4-amino-4-deoxy-L-arabinose-phosphoundecaprenol flippase subunit ArnF, gene arnF (STM2303), UniProt Q8ZNF0
  Location: Cell inner membrane; Multi-pass membrane protein
  Function: Translocates 4-amino-4-deoxy-L-arabinose-phosphoundecaprenol (alpha-L-Ara4N-phosphoundecaprenol) from the cytoplasmic to the periplasmic side of the inner membrane.
Member: UTP--glucose-1-phosphate uridylyltransferase, gene galF (STM2098), UniProt P0A2K7, EC 2.7.7.9
  alpha-D-glucose 1-phosphate + UTP + H(+) = UDP-alpha-D-glucose + diphosphate [RHEA:19889]
Member: 2-dehydro-3-deoxyphosphooctonate aldolase, gene kdsA (STM1772), UniProt P65215, EC 2.5.1.55
  D-arabinose 5-phosphate + phosphoenolpyruvate + H2O = 3-deoxy-alpha-D-manno-2-octulosonate-8-phosphate + phosphate [RHEA:14053]
  Location: Cytoplasm
  Evidence for the pathway: by sequence model
Member: 3-deoxy-manno-octulosonate cytidylyltransferase, gene kdsB (STM0988), UniProt Q8ZQC0, EC 2.7.7.38
  3-deoxy-alpha-D-manno-oct-2-ulosonate + CTP = CMP-3-deoxy-beta-D-manno-octulosonate + diphosphate [RHEA:23448]
  Location: Cytoplasm
  Evidence for the pathway: by sequence model
Member: 3-deoxy-D-manno-octulosonate 8-phosphate phosphatase KdsC, gene kdsC (STM3316), UniProt Q8ZLS0, EC 3.1.3.45
  3-deoxy-alpha-D-manno-2-octulosonate-8-phosphate + H2O = 3-deoxy-alpha-D-manno-oct-2-ulosonate + phosphate [RHEA:11500]
  Cofactors: Mg(2+)
  Function: Catalyzes the hydrolysis of 3-deoxy-D-manno-octulosonate 8-phosphate (KDO 8-P) to 3-deoxy-D-manno-octulosonate (KDO) and inorganic phosphate.
  Evidence for the pathway: by similarity
Member: Arabinose 5-phosphate isomerase KdsD, gene kdsD (STM3315), UniProt Q8ZLS1, EC 5.3.1.13
  D-arabinose 5-phosphate = D-ribulose 5-phosphate [RHEA:23104]
  Function: Involved in the biosynthesis of 3-deoxy-D-manno-octulosonate (KDO), a unique 8-carbon sugar component of lipopolysaccharides (LPSs). Catalyzes the reversible aldol-ketol isomerization between D-ribulose 5-phosphate (Ru5P) and D-arabinose 5-phosphate (A5P) (By similarity).
Member: UDP-glucose 6-dehydrogenase, gene udg (STM2080), UniProt Q04873, EC 1.1.1.22
  UDP-alpha-D-glucose + 2 NAD(+) + H2O = UDP-alpha-D-glucuronate + 2 NADH + 3 H(+) [RHEA:23596]
Member: O-antigen ligase, gene waaL (STM3713), UniProt P26471, EC 2.4.99.26
  a lipid-linked O antigen + a lipid A-core oligosaccharide = a lipopolysaccharide + a polyisoprenyl diphosphate. PMID:15215252
  Location: Cell inner membrane; Multi-pass membrane protein
  Evidence for the pathway: curator inference (PMID:15215252, PMID:27303678)
Member: Chain length determinant protein, gene wzzB (STM2079), UniProt Q04866
  Location: Cell inner membrane; Multi-pass membrane protein
  Function: Confers a modal distribution of chain length on the O-antigen component of lipopolysaccharide (LPS). Gives rise to a reduced number of short chain molecules and increases in numbers of longer molecules, with a modal value of 20.
